Putative Involvement of Endocrine Disruptors in the Alzheimer's Disease Via the Insulin-Regulated Aminopeptidase/GLUT4 Pathway
Putative Involvement of Endocrine Disruptors in the Alzheimer's Disease Via the Insulin-Regulated Aminopeptidase/GLUT4 Pathway. María Jesús Ramírez-Expósito, et al. Curr Neuropharmacol. 2021 Jun 23;19(7):939-956. PMC8686320, F7

IRAP and GLUT4 translocation in insulin-responsive tissues. IRAP is supposed to contribute to deteriorating memory processing [] since this enzyme is found in regions associated with cognitive function as well as sensory and motor function. In neurons of the hippocampus and cerebral cortex, IRAP is present in intracellular vesicles containing GLUT4 [], suggesting a similar system as has been described for fat and muscle cells. In insulin-responsive tissues, IRAP and the glucose transporter are translocated together to the cell surface after insulin stimulation [, ].

Automatic matches of the figure's words to Homo sapiens gene names (unchecked): PIK3CA, PIK3CB, PIK3CD, PIK3CG, PIK3R3, PIK3R4, PIK3R5, PIK3R6, PIK3R1, PIK3R2, SLC2A4, IL1RN, LNPEP
